# USP25
Organism: Homo sapiens

Complexes listed under this subunit:
- USP25 x2 [PDB; PDB:6hel, PDB:6h4j]